Curated chemical-gene interactions, Comparative Toxicogenomics Database (part 56 of 110)
Organism: Homo sapiens

- [NOG protein co-treated with Valproic Acid co-treated with the compound co-treated with 4-(5-benzo(1,3)dioxol-5-yl-4-pyridin-2-yl-1H-imidazol-2-yl)benzamide] results in increased expression of MDGA1 mRNA (PMID 27188386)
- [NOG protein co-treated with trichostatin A co-treated with the compound co-treated with 4-(5-benzo(1,3)dioxol-5-yl-4-pyridin-2-yl-1H-imidazol-2-yl)benzamide] results in increased expression of MDH1 mRNA (PMID 27188386)
- [NOG protein co-treated with Valproic Acid co-treated with the compound co-treated with 4-(5-benzo(1,3)dioxol-5-yl-4-pyridin-2-yl-1H-imidazol-2-yl)benzamide] results in increased expression of MDH1 mRNA (PMID 27188386)
- [NOG protein co-treated with mercuric bromide co-treated with the compound co-treated with 4-(5-benzo(1,3)dioxol-5-yl-4-pyridin-2-yl-1H-imidazol-2-yl)benzamide] results in increased expression of MDM2 mRNA (PMID 27188386)
- [NOG protein co-treated with p-Chloromercuribenzoic Acid co-treated with the compound co-treated with 4-(5-benzo(1,3)dioxol-5-yl-4-pyridin-2-yl-1H-imidazol-2-yl)benzamide] results in increased expression of MDM2 mRNA (PMID 27188386)
- [NOG protein co-treated with Phenylmercuric Acetate co-treated with the compound co-treated with 4-(5-benzo(1,3)dioxol-5-yl-4-pyridin-2-yl-1H-imidazol-2-yl)benzamide] results in increased expression of MDM2 mRNA (PMID 27188386)
- [NOG protein co-treated with Valproic Acid co-treated with the compound co-treated with 4-(5-benzo(1,3)dioxol-5-yl-4-pyridin-2-yl-1H-imidazol-2-yl)benzamide] results in decreased expression of MDM4 mRNA (PMID 27188386)
- [NOG protein co-treated with mercuric bromide co-treated with the compound co-treated with 4-(5-benzo(1,3)dioxol-5-yl-4-pyridin-2-yl-1H-imidazol-2-yl)benzamide] results in increased expression of ME1 mRNA (PMID 27188386)
- [NOG protein co-treated with Mercuric Chloride co-treated with the compound co-treated with 4-(5-benzo(1,3)dioxol-5-yl-4-pyridin-2-yl-1H-imidazol-2-yl)benzamide] results in increased expression of ME1 mRNA (PMID 27188386)
- [NOG protein co-treated with methylmercuric chloride co-treated with the compound co-treated with 4-(5-benzo(1,3)dioxol-5-yl-4-pyridin-2-yl-1H-imidazol-2-yl)benzamide] results in increased expression of ME1 mRNA (PMID 27188386)
- [NOG protein co-treated with p-Chloromercuribenzoic Acid co-treated with the compound co-treated with 4-(5-benzo(1,3)dioxol-5-yl-4-pyridin-2-yl-1H-imidazol-2-yl)benzamide] results in increased expression of ME1 mRNA (PMID 27188386)
- [NOG protein co-treated with Phenylmercuric Acetate co-treated with the compound co-treated with 4-(5-benzo(1,3)dioxol-5-yl-4-pyridin-2-yl-1H-imidazol-2-yl)benzamide] results in increased expression of ME1 mRNA (PMID 27188386)
- [NOG protein co-treated with Valproic Acid co-treated with the compound co-treated with 4-(5-benzo(1,3)dioxol-5-yl-4-pyridin-2-yl-1H-imidazol-2-yl)benzamide] results in increased expression of ME1 mRNA (PMID 27188386)
- [NOG protein co-treated with Phenylmercuric Acetate co-treated with the compound co-treated with 4-(5-benzo(1,3)dioxol-5-yl-4-pyridin-2-yl-1H-imidazol-2-yl)benzamide] results in decreased expression of ME2 mRNA (PMID 27188386)
- [NOG protein co-treated with entinostat co-treated with the compound co-treated with 4-(5-benzo(1,3)dioxol-5-yl-4-pyridin-2-yl-1H-imidazol-2-yl)benzamide] results in decreased expression of ME3 mRNA (PMID 27188386)
- [NOG protein co-treated with Panobinostat co-treated with the compound co-treated with 4-(5-benzo(1,3)dioxol-5-yl-4-pyridin-2-yl-1H-imidazol-2-yl)benzamide] results in decreased expression of ME3 mRNA (PMID 27188386)
- [NOG protein co-treated with p-Chloromercuribenzoic Acid co-treated with the compound co-treated with 4-(5-benzo(1,3)dioxol-5-yl-4-pyridin-2-yl-1H-imidazol-2-yl)benzamide] results in decreased expression of ME3 mRNA (PMID 27188386)
- [NOG protein co-treated with Phenylmercuric Acetate co-treated with the compound co-treated with 4-(5-benzo(1,3)dioxol-5-yl-4-pyridin-2-yl-1H-imidazol-2-yl)benzamide] results in decreased expression of ME3 mRNA (PMID 27188386)
- [NOG protein co-treated with trichostatin A co-treated with the compound co-treated with 4-(5-benzo(1,3)dioxol-5-yl-4-pyridin-2-yl-1H-imidazol-2-yl)benzamide] results in decreased expression of ME3 mRNA (PMID 27188386)
- [NOG protein co-treated with Valproic Acid co-treated with the compound co-treated with 4-(5-benzo(1,3)dioxol-5-yl-4-pyridin-2-yl-1H-imidazol-2-yl)benzamide] results in decreased expression of ME3 mRNA (PMID 27188386)
- [NOG protein co-treated with Vorinostat co-treated with the compound co-treated with 4-(5-benzo(1,3)dioxol-5-yl-4-pyridin-2-yl-1H-imidazol-2-yl)benzamide] results in decreased expression of ME3 mRNA (PMID 27188386)
- [NOG protein co-treated with entinostat co-treated with the compound co-treated with 4-(5-benzo(1,3)dioxol-5-yl-4-pyridin-2-yl-1H-imidazol-2-yl)benzamide] results in decreased expression of MECOM mRNA (PMID 27188386)
- [NOG protein co-treated with trichostatin A co-treated with the compound co-treated with 4-(5-benzo(1,3)dioxol-5-yl-4-pyridin-2-yl-1H-imidazol-2-yl)benzamide] results in decreased expression of MECOM mRNA (PMID 27188386)
- [NOG protein co-treated with Valproic Acid co-treated with the compound co-treated with 4-(5-benzo(1,3)dioxol-5-yl-4-pyridin-2-yl-1H-imidazol-2-yl)benzamide] results in decreased expression of MECP2 mRNA (PMID 27188386)
- [NOG protein co-treated with Panobinostat co-treated with the compound co-treated with 4-(5-benzo(1,3)dioxol-5-yl-4-pyridin-2-yl-1H-imidazol-2-yl)benzamide] results in increased expression of MED13L mRNA (PMID 27188386)
- [NOG protein co-treated with Phenylmercuric Acetate co-treated with the compound co-treated with 4-(5-benzo(1,3)dioxol-5-yl-4-pyridin-2-yl-1H-imidazol-2-yl)benzamide] results in increased expression of MED13L mRNA (PMID 27188386)
- [NOG protein co-treated with trichostatin A co-treated with the compound co-treated with 4-(5-benzo(1,3)dioxol-5-yl-4-pyridin-2-yl-1H-imidazol-2-yl)benzamide] results in increased expression of MED13L mRNA (PMID 27188386)
- [NOG protein co-treated with Valproic Acid co-treated with the compound co-treated with 4-(5-benzo(1,3)dioxol-5-yl-4-pyridin-2-yl-1H-imidazol-2-yl)benzamide] results in increased expression of MED13L mRNA (PMID 27188386)
- [NOG protein co-treated with entinostat co-treated with the compound co-treated with 4-(5-benzo(1,3)dioxol-5-yl-4-pyridin-2-yl-1H-imidazol-2-yl)benzamide] results in increased expression of MED14 mRNA (PMID 27188386)
- [NOG protein co-treated with Valproic Acid co-treated with the compound co-treated with 4-(5-benzo(1,3)dioxol-5-yl-4-pyridin-2-yl-1H-imidazol-2-yl)benzamide] results in decreased expression of MED14 mRNA (PMID 27188386)
- [NOG protein co-treated with Valproic Acid co-treated with the compound co-treated with 4-(5-benzo(1,3)dioxol-5-yl-4-pyridin-2-yl-1H-imidazol-2-yl)benzamide] results in decreased expression of MED17 mRNA (PMID 27188386)
- [NOG protein co-treated with p-Chloromercuribenzoic Acid co-treated with the compound co-treated with 4-(5-benzo(1,3)dioxol-5-yl-4-pyridin-2-yl-1H-imidazol-2-yl)benzamide] results in decreased expression of MED24 mRNA (PMID 27188386)
- [NOG protein co-treated with Phenylmercuric Acetate co-treated with the compound co-treated with 4-(5-benzo(1,3)dioxol-5-yl-4-pyridin-2-yl-1H-imidazol-2-yl)benzamide] results in decreased expression of MED30 mRNA (PMID 27188386)
- [NOG protein co-treated with trichostatin A co-treated with the compound co-treated with 4-(5-benzo(1,3)dioxol-5-yl-4-pyridin-2-yl-1H-imidazol-2-yl)benzamide] results in decreased expression of MED30 mRNA (PMID 27188386)
- [NOG protein co-treated with Phenylmercuric Acetate co-treated with the compound co-treated with 4-(5-benzo(1,3)dioxol-5-yl-4-pyridin-2-yl-1H-imidazol-2-yl)benzamide] results in decreased expression of MED6 mRNA (PMID 27188386)
- [NOG protein co-treated with Valproic Acid co-treated with the compound co-treated with 4-(5-benzo(1,3)dioxol-5-yl-4-pyridin-2-yl-1H-imidazol-2-yl)benzamide] results in decreased expression of MED6 mRNA (PMID 27188386)
- [NOG protein co-treated with entinostat co-treated with the compound co-treated with 4-(5-benzo(1,3)dioxol-5-yl-4-pyridin-2-yl-1H-imidazol-2-yl)benzamide] results in increased expression of MEDAG mRNA (PMID 27188386)
- [NOG protein co-treated with Thimerosal co-treated with the compound co-treated with 4-(5-benzo(1,3)dioxol-5-yl-4-pyridin-2-yl-1H-imidazol-2-yl)benzamide] results in decreased expression of MEDAG mRNA (PMID 27188386)
- [NOG protein co-treated with Phenylmercuric Acetate co-treated with the compound co-treated with 4-(5-benzo(1,3)dioxol-5-yl-4-pyridin-2-yl-1H-imidazol-2-yl)benzamide] results in decreased expression of MEF2A mRNA (PMID 27188386)
- [NOG protein co-treated with Valproic Acid co-treated with the compound co-treated with 4-(5-benzo(1,3)dioxol-5-yl-4-pyridin-2-yl-1H-imidazol-2-yl)benzamide] results in decreased expression of MEF2A mRNA (PMID 27188386)
- [NOG protein co-treated with Panobinostat co-treated with the compound co-treated with 4-(5-benzo(1,3)dioxol-5-yl-4-pyridin-2-yl-1H-imidazol-2-yl)benzamide] results in increased expression of MEF2C mRNA (PMID 27188386)
- [NOG protein co-treated with Phenylmercuric Acetate co-treated with the compound co-treated with 4-(5-benzo(1,3)dioxol-5-yl-4-pyridin-2-yl-1H-imidazol-2-yl)benzamide] results in increased expression of MEF2C mRNA (PMID 27188386)
- [NOG protein co-treated with trichostatin A co-treated with the compound co-treated with 4-(5-benzo(1,3)dioxol-5-yl-4-pyridin-2-yl-1H-imidazol-2-yl)benzamide] results in increased expression of MEF2C mRNA (PMID 27188386)
- [NOG protein co-treated with Valproic Acid co-treated with the compound co-treated with 4-(5-benzo(1,3)dioxol-5-yl-4-pyridin-2-yl-1H-imidazol-2-yl)benzamide] results in increased expression of MEF2C mRNA (PMID 27188386)
- [NOG protein co-treated with Vorinostat co-treated with the compound co-treated with 4-(5-benzo(1,3)dioxol-5-yl-4-pyridin-2-yl-1H-imidazol-2-yl)benzamide] results in increased expression of MEF2C mRNA (PMID 27188386)
- [NOG protein co-treated with trichostatin A co-treated with the compound co-treated with 4-(5-benzo(1,3)dioxol-5-yl-4-pyridin-2-yl-1H-imidazol-2-yl)benzamide] results in decreased expression of MEG3 mRNA (PMID 27188386)
- [NOG protein co-treated with Valproic Acid co-treated with the compound co-treated with 4-(5-benzo(1,3)dioxol-5-yl-4-pyridin-2-yl-1H-imidazol-2-yl)benzamide] results in decreased expression of MEG3 mRNA (PMID 27188386)
- [NOG protein co-treated with entinostat co-treated with the compound co-treated with 4-(5-benzo(1,3)dioxol-5-yl-4-pyridin-2-yl-1H-imidazol-2-yl)benzamide] results in increased expression of MEGF10 mRNA (PMID 27188386)
- [NOG protein co-treated with mercuric bromide co-treated with the compound co-treated with 4-(5-benzo(1,3)dioxol-5-yl-4-pyridin-2-yl-1H-imidazol-2-yl)benzamide] results in decreased expression of MEGF10 mRNA (PMID 27188386)
- [NOG protein co-treated with Phenylmercuric Acetate co-treated with the compound co-treated with 4-(5-benzo(1,3)dioxol-5-yl-4-pyridin-2-yl-1H-imidazol-2-yl)benzamide] results in decreased expression of MEGF10 mRNA (PMID 27188386)
- [NOG protein co-treated with Phenylmercuric Acetate co-treated with the compound co-treated with 4-(5-benzo(1,3)dioxol-5-yl-4-pyridin-2-yl-1H-imidazol-2-yl)benzamide] results in increased expression of MEGF6 mRNA (PMID 27188386)
- [NOG protein co-treated with Valproic Acid co-treated with the compound co-treated with 4-(5-benzo(1,3)dioxol-5-yl-4-pyridin-2-yl-1H-imidazol-2-yl)benzamide] results in increased expression of MEGF6 mRNA (PMID 27188386)
- [NOG protein co-treated with mercuric bromide co-treated with the compound co-treated with 4-(5-benzo(1,3)dioxol-5-yl-4-pyridin-2-yl-1H-imidazol-2-yl)benzamide] results in decreased expression of MEIOB mRNA (PMID 27188386)
- [NOG protein co-treated with p-Chloromercuribenzoic Acid co-treated with the compound co-treated with 4-(5-benzo(1,3)dioxol-5-yl-4-pyridin-2-yl-1H-imidazol-2-yl)benzamide] results in decreased expression of MEIOB mRNA (PMID 27188386)
- [NOG protein co-treated with Phenylmercuric Acetate co-treated with the compound co-treated with 4-(5-benzo(1,3)dioxol-5-yl-4-pyridin-2-yl-1H-imidazol-2-yl)benzamide] results in decreased expression of MEIOB mRNA (PMID 27188386)
- [NOG protein co-treated with Phenylmercuric Acetate co-treated with the compound co-treated with 4-(5-benzo(1,3)dioxol-5-yl-4-pyridin-2-yl-1H-imidazol-2-yl)benzamide] results in decreased expression of MEIOC mRNA (PMID 27188386)
- [NOG protein co-treated with trichostatin A co-treated with the compound co-treated with 4-(5-benzo(1,3)dioxol-5-yl-4-pyridin-2-yl-1H-imidazol-2-yl)benzamide] results in decreased expression of MEIOC mRNA (PMID 27188386)
- [NOG protein co-treated with entinostat co-treated with the compound co-treated with 4-(5-benzo(1,3)dioxol-5-yl-4-pyridin-2-yl-1H-imidazol-2-yl)benzamide] results in decreased expression of MEIS1 mRNA (PMID 27188386)
- [NOG protein co-treated with trichostatin A co-treated with the compound co-treated with 4-(5-benzo(1,3)dioxol-5-yl-4-pyridin-2-yl-1H-imidazol-2-yl)benzamide] results in decreased expression of MEIS1 mRNA (PMID 27188386)
- [NOG protein co-treated with Phenylmercuric Acetate co-treated with the compound co-treated with 4-(5-benzo(1,3)dioxol-5-yl-4-pyridin-2-yl-1H-imidazol-2-yl)benzamide] results in increased expression of MEIS2 mRNA (PMID 27188386)
- [NOG protein co-treated with trichostatin A co-treated with the compound co-treated with 4-(5-benzo(1,3)dioxol-5-yl-4-pyridin-2-yl-1H-imidazol-2-yl)benzamide] results in increased expression of MEIS2 mRNA (PMID 27188386)
- [NOG protein co-treated with Valproic Acid co-treated with the compound co-treated with 4-(5-benzo(1,3)dioxol-5-yl-4-pyridin-2-yl-1H-imidazol-2-yl)benzamide] results in increased expression of MEIS2 mRNA (PMID 27188386)
- [NOG protein co-treated with mercuric bromide co-treated with the compound co-treated with 4-(5-benzo(1,3)dioxol-5-yl-4-pyridin-2-yl-1H-imidazol-2-yl)benzamide] results in decreased expression of MELTF mRNA (PMID 27188386)
- [NOG protein co-treated with Phenylmercuric Acetate co-treated with the compound co-treated with 4-(5-benzo(1,3)dioxol-5-yl-4-pyridin-2-yl-1H-imidazol-2-yl)benzamide] results in decreased expression of MELTF mRNA (PMID 27188386)
- [NOG protein co-treated with Valproic Acid co-treated with the compound co-treated with 4-(5-benzo(1,3)dioxol-5-yl-4-pyridin-2-yl-1H-imidazol-2-yl)benzamide] results in increased expression of MELTF mRNA (PMID 27188386)
- [NOG protein co-treated with Valproic Acid co-treated with the compound co-treated with 4-(5-benzo(1,3)dioxol-5-yl-4-pyridin-2-yl-1H-imidazol-2-yl)benzamide] results in decreased expression of MELTF-AS1 mRNA (PMID 27188386)
- [NOG protein co-treated with belinostat co-treated with the compound co-treated with 4-(5-benzo(1,3)dioxol-5-yl-4-pyridin-2-yl-1H-imidazol-2-yl)benzamide] results in increased expression of MEOX1 mRNA (PMID 27188386)
- [NOG protein co-treated with entinostat co-treated with the compound co-treated with 4-(5-benzo(1,3)dioxol-5-yl-4-pyridin-2-yl-1H-imidazol-2-yl)benzamide] results in increased expression of MEOX1 mRNA (PMID 27188386)
- [NOG protein co-treated with mercuric bromide co-treated with the compound co-treated with 4-(5-benzo(1,3)dioxol-5-yl-4-pyridin-2-yl-1H-imidazol-2-yl)benzamide] results in increased expression of MEOX1 mRNA (PMID 27188386)
- [NOG protein co-treated with Panobinostat co-treated with the compound co-treated with 4-(5-benzo(1,3)dioxol-5-yl-4-pyridin-2-yl-1H-imidazol-2-yl)benzamide] results in increased expression of MEOX1 mRNA (PMID 27188386)
- [NOG protein co-treated with p-Chloromercuribenzoic Acid co-treated with the compound co-treated with 4-(5-benzo(1,3)dioxol-5-yl-4-pyridin-2-yl-1H-imidazol-2-yl)benzamide] results in increased expression of MEOX1 mRNA (PMID 27188386)
- [NOG protein co-treated with Phenylmercuric Acetate co-treated with the compound co-treated with 4-(5-benzo(1,3)dioxol-5-yl-4-pyridin-2-yl-1H-imidazol-2-yl)benzamide] results in increased expression of MEOX1 mRNA (PMID 27188386)
- [NOG protein co-treated with trichostatin A co-treated with the compound co-treated with 4-(5-benzo(1,3)dioxol-5-yl-4-pyridin-2-yl-1H-imidazol-2-yl)benzamide] results in increased expression of MEOX1 mRNA (PMID 27188386)
- [NOG protein co-treated with Valproic Acid co-treated with the compound co-treated with 4-(5-benzo(1,3)dioxol-5-yl-4-pyridin-2-yl-1H-imidazol-2-yl)benzamide] results in increased expression of MEOX1 mRNA (PMID 27188386)
- [NOG protein co-treated with Vorinostat co-treated with the compound co-treated with 4-(5-benzo(1,3)dioxol-5-yl-4-pyridin-2-yl-1H-imidazol-2-yl)benzamide] results in increased expression of MEOX1 mRNA (PMID 27188386)
- [NOG protein co-treated with Valproic Acid co-treated with the compound co-treated with 4-(5-benzo(1,3)dioxol-5-yl-4-pyridin-2-yl-1H-imidazol-2-yl)benzamide] results in decreased expression of MEPCE mRNA (PMID 27188386)
- [NOG protein co-treated with Phenylmercuric Acetate co-treated with the compound co-treated with 4-(5-benzo(1,3)dioxol-5-yl-4-pyridin-2-yl-1H-imidazol-2-yl)benzamide] results in decreased expression of MESP1 mRNA (PMID 27188386)
- [NOG protein co-treated with entinostat co-treated with the compound co-treated with 4-(5-benzo(1,3)dioxol-5-yl-4-pyridin-2-yl-1H-imidazol-2-yl)benzamide] results in decreased expression of MEST mRNA (PMID 27188386)
- [NOG protein co-treated with Phenylmercuric Acetate co-treated with the compound co-treated with 4-(5-benzo(1,3)dioxol-5-yl-4-pyridin-2-yl-1H-imidazol-2-yl)benzamide] results in increased expression of MET mRNA (PMID 27188386)
- [NOG protein co-treated with Valproic Acid co-treated with the compound co-treated with 4-(5-benzo(1,3)dioxol-5-yl-4-pyridin-2-yl-1H-imidazol-2-yl)benzamide] results in increased expression of MET mRNA (PMID 27188386)
- [NOG protein co-treated with entinostat co-treated with the compound co-treated with 4-(5-benzo(1,3)dioxol-5-yl-4-pyridin-2-yl-1H-imidazol-2-yl)benzamide] results in decreased expression of METRN mRNA (PMID 27188386)
- [NOG protein co-treated with Panobinostat co-treated with the compound co-treated with 4-(5-benzo(1,3)dioxol-5-yl-4-pyridin-2-yl-1H-imidazol-2-yl)benzamide] results in increased expression of METRNL mRNA (PMID 27188386)
- [NOG protein co-treated with Phenylmercuric Acetate co-treated with the compound co-treated with 4-(5-benzo(1,3)dioxol-5-yl-4-pyridin-2-yl-1H-imidazol-2-yl)benzamide] results in increased expression of METRNL mRNA (PMID 27188386)
- [NOG protein co-treated with trichostatin A co-treated with the compound co-treated with 4-(5-benzo(1,3)dioxol-5-yl-4-pyridin-2-yl-1H-imidazol-2-yl)benzamide] results in increased expression of METRNL mRNA (PMID 27188386)
- [NOG protein co-treated with Valproic Acid co-treated with the compound co-treated with 4-(5-benzo(1,3)dioxol-5-yl-4-pyridin-2-yl-1H-imidazol-2-yl)benzamide] results in increased expression of METRNL mRNA (PMID 27188386)
- [NOG protein co-treated with entinostat co-treated with the compound co-treated with 4-(5-benzo(1,3)dioxol-5-yl-4-pyridin-2-yl-1H-imidazol-2-yl)benzamide] results in decreased expression of METTL21A mRNA (PMID 27188386)
- [NOG protein co-treated with Panobinostat co-treated with the compound co-treated with 4-(5-benzo(1,3)dioxol-5-yl-4-pyridin-2-yl-1H-imidazol-2-yl)benzamide] results in decreased expression of METTL21A mRNA (PMID 27188386)
- [NOG protein co-treated with Phenylmercuric Acetate co-treated with the compound co-treated with 4-(5-benzo(1,3)dioxol-5-yl-4-pyridin-2-yl-1H-imidazol-2-yl)benzamide] results in decreased expression of METTL21A mRNA (PMID 27188386)
- [NOG protein co-treated with trichostatin A co-treated with the compound co-treated with 4-(5-benzo(1,3)dioxol-5-yl-4-pyridin-2-yl-1H-imidazol-2-yl)benzamide] results in decreased expression of METTL21A mRNA (PMID 27188386)
- [NOG protein co-treated with Valproic Acid co-treated with the compound co-treated with 4-(5-benzo(1,3)dioxol-5-yl-4-pyridin-2-yl-1H-imidazol-2-yl)benzamide] results in decreased expression of METTL21A mRNA (PMID 27188386)
- [NOG protein co-treated with Valproic Acid co-treated with the compound co-treated with 4-(5-benzo(1,3)dioxol-5-yl-4-pyridin-2-yl-1H-imidazol-2-yl)benzamide] results in decreased expression of METTL22 mRNA (PMID 27188386)
- [NOG protein co-treated with entinostat co-treated with the compound co-treated with 4-(5-benzo(1,3)dioxol-5-yl-4-pyridin-2-yl-1H-imidazol-2-yl)benzamide] results in increased expression of METTL8 mRNA (PMID 27188386)
- [NOG protein co-treated with Phenylmercuric Acetate co-treated with the compound co-treated with 4-(5-benzo(1,3)dioxol-5-yl-4-pyridin-2-yl-1H-imidazol-2-yl)benzamide] results in increased expression of METTL8 mRNA (PMID 27188386)
- [NOG protein co-treated with trichostatin A co-treated with the compound co-treated with 4-(5-benzo(1,3)dioxol-5-yl-4-pyridin-2-yl-1H-imidazol-2-yl)benzamide] results in increased expression of METTL8 mRNA (PMID 27188386)
- [NOG protein co-treated with Valproic Acid co-treated with the compound co-treated with 4-(5-benzo(1,3)dioxol-5-yl-4-pyridin-2-yl-1H-imidazol-2-yl)benzamide] results in increased expression of METTL8 mRNA (PMID 27188386)
- [NOG protein co-treated with Phenylmercuric Acetate co-treated with the compound co-treated with 4-(5-benzo(1,3)dioxol-5-yl-4-pyridin-2-yl-1H-imidazol-2-yl)benzamide] results in decreased expression of METTL9 mRNA (PMID 27188386)
- [NOG protein co-treated with Valproic Acid co-treated with the compound co-treated with 4-(5-benzo(1,3)dioxol-5-yl-4-pyridin-2-yl-1H-imidazol-2-yl)benzamide] results in decreased expression of MEX3A mRNA (PMID 27188386)
- [NOG protein co-treated with entinostat co-treated with the compound co-treated with 4-(5-benzo(1,3)dioxol-5-yl-4-pyridin-2-yl-1H-imidazol-2-yl)benzamide] results in decreased expression of MEX3B mRNA (PMID 27188386)
- [NOG protein co-treated with methylmercuric chloride co-treated with the compound co-treated with 4-(5-benzo(1,3)dioxol-5-yl-4-pyridin-2-yl-1H-imidazol-2-yl)benzamide] results in increased expression of MEX3B mRNA (PMID 27188386)
- [NOG protein co-treated with Phenylmercuric Acetate co-treated with the compound co-treated with 4-(5-benzo(1,3)dioxol-5-yl-4-pyridin-2-yl-1H-imidazol-2-yl)benzamide] results in decreased expression of MEX3B mRNA (PMID 27188386)
- [NOG protein co-treated with trichostatin A co-treated with the compound co-treated with 4-(5-benzo(1,3)dioxol-5-yl-4-pyridin-2-yl-1H-imidazol-2-yl)benzamide] results in decreased expression of MEX3B mRNA (PMID 27188386)
- [NOG protein co-treated with Valproic Acid co-treated with the compound co-treated with 4-(5-benzo(1,3)dioxol-5-yl-4-pyridin-2-yl-1H-imidazol-2-yl)benzamide] results in decreased expression of MEX3B mRNA (PMID 27188386)
- [NOG protein co-treated with entinostat co-treated with the compound co-treated with 4-(5-benzo(1,3)dioxol-5-yl-4-pyridin-2-yl-1H-imidazol-2-yl)benzamide] results in decreased expression of MFAP3L mRNA (PMID 27188386)
- [NOG protein co-treated with mercuric bromide co-treated with the compound co-treated with 4-(5-benzo(1,3)dioxol-5-yl-4-pyridin-2-yl-1H-imidazol-2-yl)benzamide] results in decreased expression of MFAP3L mRNA (PMID 27188386)
- [NOG protein co-treated with Panobinostat co-treated with the compound co-treated with 4-(5-benzo(1,3)dioxol-5-yl-4-pyridin-2-yl-1H-imidazol-2-yl)benzamide] results in decreased expression of MFAP3L mRNA (PMID 27188386)
- [NOG protein co-treated with p-Chloromercuribenzoic Acid co-treated with the compound co-treated with 4-(5-benzo(1,3)dioxol-5-yl-4-pyridin-2-yl-1H-imidazol-2-yl)benzamide] results in decreased expression of MFAP3L mRNA (PMID 27188386)
- [NOG protein co-treated with Phenylmercuric Acetate co-treated with the compound co-treated with 4-(5-benzo(1,3)dioxol-5-yl-4-pyridin-2-yl-1H-imidazol-2-yl)benzamide] results in decreased expression of MFAP3L mRNA (PMID 27188386)
- [NOG protein co-treated with trichostatin A co-treated with the compound co-treated with 4-(5-benzo(1,3)dioxol-5-yl-4-pyridin-2-yl-1H-imidazol-2-yl)benzamide] results in decreased expression of MFAP3L mRNA (PMID 27188386)
- [NOG protein co-treated with Valproic Acid co-treated with the compound co-treated with 4-(5-benzo(1,3)dioxol-5-yl-4-pyridin-2-yl-1H-imidazol-2-yl)benzamide] results in decreased expression of MFAP3L mRNA (PMID 27188386)
- [NOG protein co-treated with Vorinostat co-treated with the compound co-treated with 4-(5-benzo(1,3)dioxol-5-yl-4-pyridin-2-yl-1H-imidazol-2-yl)benzamide] results in decreased expression of MFAP3L mRNA (PMID 27188386)
- [NOG protein co-treated with mercuric bromide co-treated with the compound co-treated with 4-(5-benzo(1,3)dioxol-5-yl-4-pyridin-2-yl-1H-imidazol-2-yl)benzamide] results in increased expression of MFAP5 mRNA (PMID 27188386)
- [NOG protein co-treated with Phenylmercuric Acetate co-treated with the compound co-treated with 4-(5-benzo(1,3)dioxol-5-yl-4-pyridin-2-yl-1H-imidazol-2-yl)benzamide] results in increased expression of MFAP5 mRNA (PMID 27188386)
- [NOG protein co-treated with methylmercuric chloride co-treated with the compound co-treated with 4-(5-benzo(1,3)dioxol-5-yl-4-pyridin-2-yl-1H-imidazol-2-yl)benzamide] results in increased expression of MFHAS1 mRNA (PMID 27188386)
- [NOG protein co-treated with trichostatin A co-treated with the compound co-treated with 4-(5-benzo(1,3)dioxol-5-yl-4-pyridin-2-yl-1H-imidazol-2-yl)benzamide] results in decreased expression of MFHAS1 mRNA (PMID 27188386)
- [NOG protein co-treated with belinostat co-treated with the compound co-treated with 4-(5-benzo(1,3)dioxol-5-yl-4-pyridin-2-yl-1H-imidazol-2-yl)benzamide] results in decreased expression of MFNG mRNA (PMID 27188386)
- [NOG protein co-treated with mercuric bromide co-treated with the compound co-treated with 4-(5-benzo(1,3)dioxol-5-yl-4-pyridin-2-yl-1H-imidazol-2-yl)benzamide] results in decreased expression of MFNG mRNA (PMID 27188386)
- [NOG protein co-treated with Panobinostat co-treated with the compound co-treated with 4-(5-benzo(1,3)dioxol-5-yl-4-pyridin-2-yl-1H-imidazol-2-yl)benzamide] results in decreased expression of MFNG mRNA (PMID 27188386)
- [NOG protein co-treated with p-Chloromercuribenzoic Acid co-treated with the compound co-treated with 4-(5-benzo(1,3)dioxol-5-yl-4-pyridin-2-yl-1H-imidazol-2-yl)benzamide] results in decreased expression of MFNG mRNA (PMID 27188386)
- [NOG protein co-treated with Phenylmercuric Acetate co-treated with the compound co-treated with 4-(5-benzo(1,3)dioxol-5-yl-4-pyridin-2-yl-1H-imidazol-2-yl)benzamide] results in decreased expression of MFNG mRNA (PMID 27188386)
- [NOG protein co-treated with trichostatin A co-treated with the compound co-treated with 4-(5-benzo(1,3)dioxol-5-yl-4-pyridin-2-yl-1H-imidazol-2-yl)benzamide] results in decreased expression of MFNG mRNA (PMID 27188386)
- [NOG protein co-treated with Valproic Acid co-treated with the compound co-treated with 4-(5-benzo(1,3)dioxol-5-yl-4-pyridin-2-yl-1H-imidazol-2-yl)benzamide] results in decreased expression of MFNG mRNA (PMID 27188386)
- [NOG protein co-treated with Valproic Acid co-treated with the compound co-treated with 4-(5-benzo(1,3)dioxol-5-yl-4-pyridin-2-yl-1H-imidazol-2-yl)benzamide] results in increased expression of MFSD1 mRNA (PMID 27188386)
- [NOG protein co-treated with Phenylmercuric Acetate co-treated with the compound co-treated with 4-(5-benzo(1,3)dioxol-5-yl-4-pyridin-2-yl-1H-imidazol-2-yl)benzamide] results in increased expression of MFSD6 mRNA (PMID 27188386)
- [NOG protein co-treated with trichostatin A co-treated with the compound co-treated with 4-(5-benzo(1,3)dioxol-5-yl-4-pyridin-2-yl-1H-imidazol-2-yl)benzamide] results in increased expression of MFSD6 mRNA (PMID 27188386)
- [NOG protein co-treated with Valproic Acid co-treated with the compound co-treated with 4-(5-benzo(1,3)dioxol-5-yl-4-pyridin-2-yl-1H-imidazol-2-yl)benzamide] results in increased expression of MFSD6 mRNA (PMID 27188386)
- [NOG protein co-treated with entinostat co-treated with the compound co-treated with 4-(5-benzo(1,3)dioxol-5-yl-4-pyridin-2-yl-1H-imidazol-2-yl)benzamide] results in increased expression of MGARP mRNA (PMID 27188386)
- [NOG protein co-treated with mercuric bromide co-treated with the compound co-treated with 4-(5-benzo(1,3)dioxol-5-yl-4-pyridin-2-yl-1H-imidazol-2-yl)benzamide] results in decreased expression of MGARP mRNA (PMID 27188386)
- [NOG protein co-treated with Phenylmercuric Acetate co-treated with the compound co-treated with 4-(5-benzo(1,3)dioxol-5-yl-4-pyridin-2-yl-1H-imidazol-2-yl)benzamide] results in decreased expression of MGARP mRNA (PMID 27188386)
- [NOG protein co-treated with Valproic Acid co-treated with the compound co-treated with 4-(5-benzo(1,3)dioxol-5-yl-4-pyridin-2-yl-1H-imidazol-2-yl)benzamide] results in increased expression of MGARP mRNA (PMID 27188386)
- [NOG protein co-treated with Phenylmercuric Acetate co-treated with the compound co-treated with 4-(5-benzo(1,3)dioxol-5-yl-4-pyridin-2-yl-1H-imidazol-2-yl)benzamide] results in decreased expression of MGAT4A mRNA (PMID 27188386)
- [NOG protein co-treated with trichostatin A co-treated with the compound co-treated with 4-(5-benzo(1,3)dioxol-5-yl-4-pyridin-2-yl-1H-imidazol-2-yl)benzamide] results in decreased expression of MGAT4A mRNA (PMID 27188386)
- [NOG protein co-treated with methylmercuric chloride co-treated with the compound co-treated with 4-(5-benzo(1,3)dioxol-5-yl-4-pyridin-2-yl-1H-imidazol-2-yl)benzamide] results in increased expression of MGAT4B mRNA (PMID 27188386)
- [NOG protein co-treated with Phenylmercuric Acetate co-treated with the compound co-treated with 4-(5-benzo(1,3)dioxol-5-yl-4-pyridin-2-yl-1H-imidazol-2-yl)benzamide] results in increased expression of MGAT4B mRNA (PMID 27188386)

Compound: dorsomorphin (MeSH C516138)
